prometone
Homo sapiens, Comparative Toxicogenomics Database, MeSH C005554

Prometone affects the activity of protein:
- PDE4A, PDE5A (PMID 21251949)
